c-Jun N-terminal kinase (JNK) signaling pathway activation
The JNK Signaling Pathway in Inflammatory Skin Disorders and Cancer . Manel B. Hammouda, et al. Cells. 2020 Apr;9(4):857. PMC7226813, F1

c-Jun N-terminal kinase (JNK) signaling pathway activation. In response to environmental stresses, growth factor, and cytokines, JNKKKs such as ASK1 phosphorylates JNKKs, specifically MKK4 and MKK7, which then activate JNK and finally the transcription factor activator protein-1 (AP1) family proteins.
